LSM3: pathway-derived functional interactions
Reactome functional interaction network. Organism: Homo sapiens.

- LSM3 acts on [catalysis, shared input] ACIN1, BUD13, MFAP1, PNN, PQBP1, PRPF38A, RBMX2, RNPS1, SAP18, SNIP1, UBL5, WBP11, WBP4, ZMAT2.
- LSM3 is acted on by [catalysis] DCP1A, DCP1B, DCP2, DDX6, EDC3, EDC4, XRN1.
- LSM3 is functionally linked, without direction, to [same complex, shared input] ALYREF, CDC40, CHERP, DDX39B, DDX42, DDX46, DDX5, DHX15, DHX9, FUS, GTF2F1, GTF2F2, HNRNPA1, HNRNPA2B1, HNRNPA3, HNRNPC, HNRNPD, HNRNPF, HNRNPH1, HNRNPH2, HNRNPK, HNRNPL, HNRNPM, HNRNPR, HNRNPU, IK, MTREX, NCBP1, NCBP2, PCBP1, PCBP2, PHF5A, POLR2A, POLR2B, POLR2C, POLR2D, POLR2E, POLR2F, POLR2G, POLR2H, POLR2I, POLR2J, POLR2K, POLR2L, PRP4K, PRPF40A, PTBP1, PUF60, RBM10, RBM17, RBM25, RBM39, RBM5, RBMX, SF3A1, SF3A2, SF3A3, SF3B1, SF3B2, SF3B3, SF3B4, SF3B5, SF3B6, SMNDC1, SMU1, SNRNP70, SNRPA, SNRPA1, SNRPB, SNRPB2, SNRPC, SNRPD1, SNRPD2, SNRPD3, SNRPE, SNRPF, SNRPG, SNRPN, SRRM1, SRRM2, SRRT, SRSF1, SRSF10, SRSF11, SRSF12, SRSF2, SRSF3, SRSF4, SRSF5, SRSF6, SRSF7, SRSF8, SRSF9, TCERG1, TRA2B, U2AF1, U2AF1L4, U2AF2, U2SURP, YBX1.
- LSM3 is functionally linked, without direction, to [same complex] DDX23, EFTUD2, LSM1, LSM2, LSM4, LSM5, LSM6, LSM7, LSM8, PATL1, PPIH, PRPF3, PRPF31, PRPF4, PRPF6, PRPF8, RBM42, SART1, SNRNP200, SNRNP27, SNRNP40, SNU13, TXNL4A, USP39.
- LSM3 is functionally linked, without direction, to [shared input] CCAR1, DNAJC8, HTATSF1, PPP1R8, SUGP1.